Curated chemical-gene interactions, Comparative Toxicogenomics Database
Organism: Mus musculus

Interactions in context:
- the compound inhibits the reaction [sodium arsenite results in increased secretion of TAC1 protein] (PMID 17056641)
- the compound binds to and results in decreased activity of TACR1 protein (PMID 17056641)

Effects on cell and tissue processes:
- the compound inhibits the reaction [sodium arsenite promotes the reaction [mustard oil affects regulation of vascular permeability]], in Microvessels (PMID 24448713)

Compound: 7,7-diphenyl-2-(1-imino-2-(2-methoxyphenyl)ethyl)perhydroisoindol-4-one (MeSH C071693)
